Nucleotide metabolism in Rothia mucilaginosa ATCC 25296
Subsystem of iRM23NL: Genome-scale metabolic model of Rothia mucilaginosa DSM20746 (BioModels MODEL2310240001), a genome-scale metabolic model of Rothia mucilaginosa ATCC 25296. It holds 43 reactions and 21 genes.

1. Adenylate kinase (ADK1), EC 2.7.4.3
   AMP + ATP ⇌ 2 ADP  (cytosol)
   Genes: ROTMU0001_RS04705

2. Adenine phosphoribosyltransferase (ADPT), EC 2.4.2.7, 2.4.2.8
   Adenine + 5-Phospho-alpha-D-ribose 1-diphosphate → AMP + Diphosphate  (cytosol)
   Genes: ROTMU0001_RS02035

3. Cytosine deaminase (CSND), EC 3.5.4.1
   Cytosine + H2O + H+ → Ammonium + Uracil  (cytosol)
   Genes: ROTMU0001_RS00820

4. Uracil phosphoribosyltransferase (UPPRT), EC 2.4.2.9
   5-Phospho-alpha-D-ribose 1-diphosphate + Uracil → Diphosphate + UMP  (cytosol)
   Genes: upp [ROTMU0001_RS00795] or pyrR [ROTMU0001_RS06160]

5. UMP kinase (UMPK), EC 2.7.4.14, 2.7.4.22, 2.7.4.4
   ATP + UMP ⇌ ADP + UDP  (cytosol)
   Genes: pyrH [ROTMU0001_RS06540]

6. Cytidylate kinase (CMP) (CYTK1), EC 2.7.4.14, 2.7.4.25
   ATP + CMP ⇌ ADP + CDP  (cytosol)

7. Ribonucleoside-diphosphate reductase (CDP) (RNDR3), EC 1.17.4.1
   CDP + Reduced thioredoxin → DCDP + H2O + Oxidized thioredoxin  (cytosol)
   Genes: trxA [ROTMU0001_RS02840] or ROTMU0001_RS04265 or nrdI [ROTMU0001_RS06490]

8. Deoxyadenylate kinase (DADK), EC 2.7.4.11, 2.7.4.13, 2.7.4.3
   ATP + DAMP ⇌ ADP + DADP  (cytosol)
   Genes: ROTMU0001_RS04705

9. Deoxyguanylate kinase (dGMP:ATP) (DGK1), EC 2.7.4.12, 2.7.4.13, 2.7.4.8
   ATP + DGMP ⇌ ADP + DGDP  (cytosol)

10. Nucleoside-diphosphate kinase (ATP:dGDP) (NDPK5), EC 2.7.4.6
   ATP + DGDP ⇌ ADP + DGTP  (cytosol)

11. Guanine phosphoribosyltransferase (GUAPRT), EC 2.4.2.22, 2.4.2.7, 2.4.2.8
   Guanine + 5-Phospho-alpha-D-ribose 1-diphosphate → GMP + Diphosphate  (cytosol)
   Genes: ROTMU0001_RS02035

12. GMP reductase (GMPR), EC 1.7.1.7
   GMP + 2 H+ + NADPH → IMP + NADP+ + Ammonium  (cytosol)

13. Adenylosuccinate synthase (ADSS), EC 6.3.4.4
   L-Aspartate + GTP + IMP → N6-(1,2-Dicarboxyethyl)-AMP + GDP + 2 H+ + Phosphate  (cytosol)
   Genes: ROTMU0001_RS08290

14. Adenylsuccinate lyase (ADSL1r), EC 4.3.2.2
   N6-(1,2-Dicarboxyethyl)-AMP → AMP + Fumarate  (cytosol)
   Genes: purB [ROTMU0001_RS00690]

15. IMP dehydrogenase (IMPD), EC 1.1.1.205
   H2O + IMP + NAD+ ⇌ H+ + NADH + Xanthosine 5'-phosphate  (cytosol)
   Genes: guaB [ROTMU0001_RS04870]

16. GMP synthase (GMPS), EC 6.3.5.2
   ATP + Ammonium + Xanthosine 5'-phosphate ⇌ AMP + GMP + 2 H+ + Diphosphate  (cytosol)
   Genes: guaA [ROTMU0001_RS04880]

17. Nucleoside-triphosphatase (ITP) (NTP10), EC 3.6.1.5, 3.6.1.-
   H2O + ITP → H+ + IDP + Phosphate  (cytosol)
   Genes: rsgA [ROTMU0001_RS05640] or rsgA [ROTMU0001_RS06670]

18. Nucleoside-triphosphatase (GTP) (NTP3), EC 3.6.1.15, 3.6.1.5, 3.6.5.1, 3.6.5.2, 3.6.5.3, 3.6.5.4, 3.6.5.5, 3.6.5.6
   GTP + H2O → GDP + H+ + Phosphate  (cytosol)
   Genes: rsgA [ROTMU0001_RS05640] or rsgA [ROTMU0001_RS06670]

19. Nucleoside-triphosphatase (CTP) (NTP5), EC 3.6.1.15, 3.6.1.5
   CTP + H2O → CDP + H+ + Phosphate  (cytosol)
   Genes: rsgA [ROTMU0001_RS05640] or rsgA [ROTMU0001_RS06670]

20. Nucleoside triphosphate pyrophosphorylase (ditp) (NTPP10), EC 3.6.1.-, 3.6.1.66
   DITP(4-) + H2O → DIMP C10H12N4O7P + H+ + Diphosphate  (cytosol)
   Genes: ROTMU0001_RS01870

21. Nucleoside triphosphate pyrophosphorylase (xtp) (NTPP11), EC 3.6.1.-, 3.6.1.66
   H2O + XTP → H+ + Diphosphate + Xanthosine 5'-phosphate  (cytosol)
   Genes: ROTMU0001_RS01870

22. Nucleoside triphosphate pyrophosphorylase (gtp) (NTPP2), EC 3.6.1.-, 3.6.1.8, 3.6.1.9
   GTP + H2O → GMP + H+ + Diphosphate  (cytosol)
   Genes: ROTMU0001_RS05135 or ROTMU0001_RS07190

23. Nucleoside triphosphate pyrophosphorylase (ctp) (NTPP4), EC 3.6.1.65, 3.6.1.8, 3.6.1.9
   CTP + H2O → CMP + H+ + Diphosphate  (cytosol)
   Genes: ROTMU0001_RS07190 or ROTMU0001_RS02070

24. Nucleoside triphosphate pyrophosphorylase (atp) (NTPP6), EC 3.6.1.8, 3.6.1.9
   ATP + H2O → AMP + H+ + Diphosphate  (cytosol)
   Genes: ROTMU0001_RS07190

25. Nucleoside triphosphate pyrophosphorylase (utp) (NTPP8), EC 3.6.1.8, 3.6.1.9
   H2O + UTP → H+ + Diphosphate + UMP  (cytosol)
   Genes: ROTMU0001_RS07190

26. Nucleoside triphosphate pyrophosphorylase (itp) (NTPP9), EC 3.6.1.-, 3.6.1.8, 3.6.1.9
   H2O + ITP → H+ + IMP + Diphosphate  (cytosol)
   Genes: ROTMU0001_RS01870

27. Purine-nucleoside phosphorylase (Deoxyinosine) (PUNP6), EC 2.4.2.1, 2.4.2.4
   Deoxyinosine + Phosphate ⇌ 2-Deoxy-D-ribose 1-phosphate + Hypoxanthine  (cytosol)

28. Ribonucleoside-diphosphate reductase (ADP) (RNDR1), EC 1.17.4.1
   ADP + Reduced thioredoxin → DADP + H2O + Oxidized thioredoxin  (cytosol)
   Genes: trxA [ROTMU0001_RS02840] or ROTMU0001_RS04265 or nrdI [ROTMU0001_RS06490]

29. Ribonucleoside-diphosphate reductase (GDP) (RNDR2), EC 1.17.4.1
   GDP + Reduced thioredoxin → DGDP + H2O + Oxidized thioredoxin  (cytosol)
   Genes: trxA [ROTMU0001_RS02840] or ROTMU0001_RS04265 or nrdI [ROTMU0001_RS06490]

30. Ribonucleoside-diphosphate reductase (UDP) (RNDR4), EC 1.17.4.1
   Reduced thioredoxin + UDP → DUDP + H2O + Oxidized thioredoxin  (cytosol)
   Genes: trxA [ROTMU0001_RS02840] or ROTMU0001_RS04265 or nrdI [ROTMU0001_RS06490]

31. Nucleoside-diphosphate kinase (ATP:dUDP) (NDPK6), EC 2.7.4.6
   ATP + DUDP ⇌ ADP + DUTP  (cytosol)

32. Uridylate kinase (dUMP) (URIDK2r), EC 2.7.4.13, 2.7.4.4, 2.7.4.9
   ATP + DUMP ⇌ ADP + DUDP  (cytosol)

33. Ribonucleoside triphosphate reductase  ATP (RNTR1), EC 1.17.4.2
   ATP + Reduced thioredoxin → DATP + H2O + Oxidized thioredoxin  (cytosol)
   Genes: ROTMU0001_RS04265

34. Ribonucleoside triphosphate reductase  GTP (RNTR2), EC 1.17.4.2
   GTP + Reduced thioredoxin → DGTP + H2O + Oxidized thioredoxin  (cytosol)
   Genes: ROTMU0001_RS04265

35. Ribonucleoside triphosphate reductase  CTP (RNTR3), EC 1.17.4.2
   CTP + Reduced thioredoxin → DCTP + H2O + Oxidized thioredoxin  (cytosol)
   Genes: ROTMU0001_RS04265

36. Nucleoside triphosphate pyrophosphorylase (dctp) (NTPP3), EC 3.6.1.12, 3.6.1.65, 3.6.1.9
   DCTP + H2O → DCMP + H+ + Diphosphate  (cytosol)
   Genes: ROTMU0001_RS07190 or ROTMU0001_RS02070

37. DCMP deaminase (DCMPDA), EC 3.5.4.12
   DCMP + H2O + H+ → DUMP + Ammonium  (cytosol)

38. Thymidylate synthase (TMDS), EC 2.1.1.45
   DUMP + 5,10-Methylenetetrahydrofolate → 7,8-Dihydrofolate + DTMP  (cytosol)
   Genes: ROTMU0001_RS04345

39. DTMP kinase (DTMPK), EC 2.7.4.12, 2.7.4.13, 2.7.4.9
   ATP + DTMP ⇌ ADP + DTDP  (cytosol)
   Genes: tmk [ROTMU0001_RS08855]

40. Nucleoside-diphosphate kinase (ATP:dTDP) (NDPK4), EC 2.7.4.6
   ATP + DTDP ⇌ ADP + DTTP  (cytosol)

41. Nucleoside triphosphate pyrophosphorylase (dttp) (NTPP7), EC 3.6.1.19, 3.6.1.9
   DTTP + H2O → DTMP + H+ + Diphosphate  (cytosol)
   Genes: ROTMU0001_RS07190

42. Ribonucleoside triphosphate reductase  UTP (RNTR4), EC 1.17.4.2
   Reduced thioredoxin + UTP → DUTP + H2O + Oxidized thioredoxin  (cytosol)
   Genes: ROTMU0001_RS04265

43. ATP maintenance requirement (ATPM), EC 3.6.1.15, 3.6.1.3, 3.6.1.5, 3.6.1.8, 3.6.3.1, 3.6.3.10, 3.6.3.11, 3.6.3.12, 3.6.3.14, 3.6.3.15, 3.6.3.16, 3.6.3.17, 3.6.3.18, 3.6.3.19, 3.6.3.2, 3.6.3.20, 3.6.3.21, 3.6.3.22, 3.6.3.23, 3.6.3.24, 3.6.3.25, 3.6.3.26, 3.6.3.27, 3.6.3.28, 3.6.3.29, 3.6.3.3, 3.6.3.30, 3.6.3.31, 3.6.3.32, 3.6.3.33, 3.6.3.34, 3.6.3.35, 3.6.3.36, 3.6.3.37, 3.6.3.38, 3.6.3.39, 3.6.3.4, 3.6.3.40, 3.6.3.41, 3.6.3.42, 3.6.3.43, 3.6.3.44, 3.6.3.46, 3.6.3.47, 3.6.3.48, 3.6.3.49, 3.6.3.5, 3.6.3.50, 3.6.3.51, 3.6.3.52, 3.6.3.53, 3.6.3.54, 3.6.3.6, 3.6.3.7, 3.6.3.8, 3.6.3.9, 3.6.4.1, 3.6.4.10, 3.6.4.11, 3.6.4.12, 3.6.4.13, 3.6.4.2, 3.6.4.3, 3.6.4.4, 3.6.4.5, 3.6.4.6, 3.6.4.7, 3.6.4.8, 3.6.4.9
   ATP + H2O → ADP + H+ + Phosphate  (cytosol)
   Genes: rsgA [ROTMU0001_RS05640] or rsgA [ROTMU0001_RS06670] or dnaK [ROTMU0001_RS07365]

Genes: ROTMU0001_RS04705, ROTMU0001_RS02035, purB, ROTMU0001_RS08290, ROTMU0001_RS00820, tmk, guaA, rsgA, ROTMU0001_RS01870, ROTMU0001_RS05135, ROTMU0001_RS07190, ROTMU0001_RS02070, trxA, ROTMU0001_RS04265, nrdI, ROTMU0001_RS04345, pyrH, upp, pyrR, dnaK, guaB